Enzyme: MYO3A
Organism: Homo sapiens
Modification: phosphorylation
Protein name: Myosin-IIIa

Substrates and sites (the sources may list a subunit or partner of the modifying enzyme):
MYO3A: Thr178 [PhosphoSite]; Thr184 [PhosphoSite, RLIMS-P; PMID 24214986, 25402663]; Thr188 [PhosphoSite]; Thr908 [PhosphoSite, SIGNOR; PMID 24214986]; Thr919 [PhosphoSite, SIGNOR; PMID 24214986]